Type: protein
Organism: Homo sapiens

Targets:
- [this protein] up-regulates the activity of GNA11 by binding. PMID 35302493
- [this protein] up-regulates the activity of GNA12 by binding. PMID 31160049, PMID 35302493
- [this protein] up-regulates the activity of GNA13 by binding. PMID 35302493
- [this protein] up-regulates the activity of GNA14 by binding. PMID 35302493, PMID 31160049
- [this protein] up-regulates the activity of GNA15 by binding. PMID 35302493, PMID 37742189
- [this protein] up-regulates the activity of GNAI1 by binding. PMID 35302493
- [this protein] up-regulates the activity of GNAI2 by binding. PMID 35302493
- [this protein] up-regulates the activity of GNAL by binding. PMID 31160049
- [this protein] up-regulates the activity of GNAO1 by binding. PMID 37742189, PMID 35302493
- [this protein] up-regulates the activity of GNAQ by binding. PMID 35302493, PMID 37742189, PMID 31160049
- [this protein] up-regulates GNAQ by binding. PMID 17251915
- [this protein] up-regulates the activity of GNAS by binding. PMID 31160049

Regulator: PTGER1
Identifier: P34995
Protein name: Prostaglandin E2 receptor EP1 subtype